# RPS6KA3 mutation
KEGG variant 6197v1, Homo sapiens
Type: Loss of function
Gene: RPS6KA3  ribosomal protein S6 kinase A3

[Variations]
mutations; OmimVar: 300075

[Networks]
MAPK signaling (nt06526)

[Diseases]
Coffin-Lowry syndrome (H00574)

[References]
Vogiatzi A and Mavrothalassitis G. Craniofacial, orofacial and dental disorders: the role of the RAS/ERK pathway. Expert Rev Mol Med 21:e2 (2019) doi:10.1017/erm.2019.2
Pereira PM et al. Coffin-Lowry syndrome. Eur J Hum Genet 18:627-33 (2010) doi:10.1038/ejhg.2009.189
